One subsystem of OptFlux repository model AraGEM, a genome-scale metabolic model of Arabidopsis thaliana: 1 reaction.

1. 1-Alkyl-2-acyl-sn-glycero-3-phosphate phosphohydrolase, EC 3.1.3.4
   2-Acyl-1-alkyl-sn-glycero-3-phosphate + H2O_c => 1-Alkyl-2-acylglycerol + Orthophosphate_c  (cytosol)

Subsystem: Ether lipid metabolism